# dexamfetamine
Type: synthetic organic, approved drug

Targets:
- DAT [SLC6A3] (inhibitor, inhibition, non-selective; pKi 7.0; human; PMID 23602445)
- NET [SLC6A2] (inhibitor, inhibition, non-selective; pKi 7.0; human; PMID 23602445)
- TA1 receptor [Taar1] (agonist, full agonist; pEC50 6.7-8.7; mouse; PMID 17218486, 17212650)
- TA1 receptor [Taar1] (agonist, full agonist; pEC50 6.1-6.4; rat; PMID 17218486, 11723224)
- TA1 receptor [TAAR1] (agonist, full agonist; pEC50 6.0-6.9; human; PMID 18524885, 22037049)